A biosynthetic gene cluster
Organism: Digenea simplex (NCBI taxon 945030)
Biosynthetic class: other
Locus: MK312630.1
Annotation: completeness unknown, quality questionable.

Genes, in cluster order
- kabA (QCC62379.1): N-prenyltransferase. predicted role: biosynthetic, additional
- int (QCC62380.1): integrase
- rvt (QCC62381.1): reverse transcriptase
- rNase (QCC62382.1): RNase H
- kabC (QCC62383.1): kainoid synthase. predicted role: biosynthetic, additional; domains 2OG-FeII_Oxy

References: PMID 30995339, doi:10.1002/anie.201902910, doi:10.1038/305138a0

This cluster makes kainic acid, Kainic acid lactone (MIBiG BGC0001974).

Compounds
- kainic acid: C9H13NO4, 199.2100 Da; class Monoterpenoid; SMILES CC([C@]1([H])[C@H](C(O)=O)[C@@H](C(O)=O)NC1)=C; bioactivity: neurotoxic; structure evidence: NMR [doi:10.1002/anie.201902910]
- Kainic acid lactone: C10H15NO4, 213.2300 Da; class Monoterpenoid; SMILES CC(OC1=O)(C)[C@]2([H])[C@H](C1)[C@@H](C(O)=O)NC2; structure evidence: NMR [doi:10.1002/anie.201902910]